3-O-Methylgallate
KEGG compound C05616
Also called: 3-O-Methylgallic acid; 5-Hydroxyvanillic acid; 3,4-Dihydroxy-5-methoxybenzoate

Properties
- Formula: C8H8O5
- Exact mass: 184.0372
- Mol weight: 184.15

Reactions
- Gallate + Methanol <=> 3-O-Methylgallate + H2O (R03551)
- 3-O-Methylgallate + Oxygen <=> 2-Pyrone-4,6-dicarboxylate + Methanol (R04280, EC 1.13.11.8, 1.13.11.-)
- Syringic acid + Tetrahydrofolate <=> 3-O-Methylgallate + 5-Methyltetrahydrofolate (R09270, EC 2.1.1.-)
- 3-O-Methylgallate + Tetrahydrofolate <=> Gallate + 5-Methyltetrahydrofolate (R09271, EC 2.1.1.341)
- 3-O-Methylgallate + Oxygen <=> 4-Carboxy-2-hydroxy-6-methoxy-6-oxohexa-2,4-dienoate (R09272, EC 1.13.11.8, 1.13.11.-)

Pathways
- Aminobenzoate degradation (map00627)
- Microbial metabolism in diverse environments (map01120)

Classification
- Dietary phytochemicals [br08012.html] > Flavonoids

Cross-references
- CAS: 3934-84-7
- PubChem: 7935
- ChEBI: 28647
- PDB-CCD: 7WR[PDBj]
- J-GLOBAL: J217.773K
